A KEGG ortholog group

Name of this ortholog: vesicle-associated membrane protein-associated protein
KEGG ortholog K29085
Symbol: SCS2_22
